Phloretin
organism not stated, Comparative Toxicogenomics Database, MeSH D010693

Phloretin results in decreased activity of protein:
- AQP9 (PMID 12606488)
- TYR (PMID 24613711)

Interactions in context:
- Phloretin inhibits the reaction [SLC2A2 protein results in increased uptake of Dehydroascorbic Acid] (PMID 23396969)
- Phloretin inhibits the reaction [SLC2A8 protein results in increased uptake of Dehydroascorbic Acid] (PMID 23396969)
- Phloretin inhibits the reaction [SLCO2B1 protein results in increased uptake of estrone sulfate] (PMID 23794501)
- [Phlorhizin co-treated with Phloretin co-treated with Hesperidin co-treated with Quercetin] inhibits the reaction [SLCO2B1 protein results in increased uptake of estrone sulfate] (PMID 23794501)
